# HSD3B2 (hydroxy-delta-5-steroid dehydrogenase, 3 beta- and steroid delta-isomerase 2)

Organism: Homo sapiens
Source: PhosphoSitePlus regulatory sites

Modified sites with a known effect (1):
- S95 phosphorylation: FGVTHREsIMNVNVK | domain 3Beta_HSD | function: enzymatic activity, altered | note: Regulate steroidogenic enzyme activity | PMID 30580688

Protein type: EC 1.1.1.145; EC 5.3.3.1; Endoplasmic reticulum; Isomerase; Lipid Metabolism - C21-steroid hormone; Lipid Metabolism - androgen and estrogen; Membrane protein, integral; Mitochondrial; Oxidoreductase
UniProt: P26439
